MNXR150019: FAD AMP-lyase (cyclic-FMN-forming)

Reaction: riboflavin cyclic-4',5'-phosphate + 2 H(+) + AMP = FAD
Mass and charge balanced.
Compounds:
- riboflavin cyclic-4',5'-phosphate (MNXM1106150; chebi:76202), C17H19N4O8P, charge 0, SMILES CC1=CC2=C(C=C1C)N(C[C@H](O)[C@H](O)[C@H]1COP(=O)(O)O1)C1=NC(=O)NC(=O)C1=N2
- H(+) (MNXM1; mnx:PROTON), H, charge 1, SMILES [H+]
- AMP (MNXM728294; chebi:456215), C10H12N5O7P, charge -2, SMILES NC1=NC=NC2=C1N=CN2[C@@H]1O[C@H](COP(=O)([O-])[O-])[C@@H](O)[C@H]1O
- FAD (MNXM1364149; chebi:57692), C27H33N9O15P2, charge 0, SMILES CC1=CC2=C(C=C1C)N(C[C@H](O)[C@H](O)[C@H](O)COP(=O)(O)OP(=O)(O)OC[C@H]1O[C@@H](N3C=NC4=C3N=CN=C4N)[C@H](O)[C@@H]1O)C1=NC(=O)NC(=O)C1=N2
EC numbers: 4.6.1.15 (FAD-AMP lyase (cyclizing))

The same reaction in each source database:
- KEGG R07636 (FAD AMP-lyase (cyclic-FMN-forming)): FAD <=> AMP + Riboflavin cyclic-4',5'-phosphate
- MetaCyc RXN-11695: FAD => AMP + riboflavin cyclic-4',5'-phosphate
- Rhea 13729: FAD = riboflavin cyclic-4',5'-phosphate + AMP + H(+)
- ModelSEED rxn07452 (FAD AMP-lyase (cyclic-FMN-forming); FAD AMP-lyase (riboflavin-cyclic-4',5'-phosphate-forming); FAD-AMP lyase (cyclizing); FMN cyclase; R07636): FAD = AMP + 2 H+ + Riboflavin cyclic-4',5'-phosphate
